Reaction: grasshopper ketone (MNXM11728) + 5,6-epoxy-3-hydroxy-12'-apo-beta-caroten-12'-al (MNXM8160) = 9'-cis-neoxanthin (MNXM1371445) + O2 (MNXM735438)
Mass and charge balanced.

The same reaction in each source database:
- MetaCyc: 9'-cis-neoxanthin + dioxygen => grasshopper ketone + 5,6-epoxy-3-hydroxy-12'-apo-beta-caroten-12'-al
- ModelSEED: O2 + 9'-cis-Neoxanthin = 5,6-epoxy-3-hydroxy-12'-apo-beta-caroten-12'-al + (3S,5R,6R)-3,5-dihydroxy-6,7-didehydro-5,6-dihydro-9-apo-beta-caroten-9-one

Names: RXN-7893.c; carotenoid-9',10'-cleaving dioxygenase
EC numbers: 1.13.11.71 (carotenoid-9',10'-cleaving dioxygenase); 1.14.99.-
Source identifiers: MetaCyc RXN-7893, ModelSEED rxn24502
MetaNetX MNXR122079
